Events in order:
1. Key event: Suppression, Immune system [individual level]
2. Key event: Increased, Viral susceptibility [individual level]
3. Key event: impaired, Development [individual level]
4. Adverse outcome: Decrease, Number of worker bees [population level]
5. Adverse outcome: impaired, Hive thermoregulation [population level]
6. Adverse outcome: Death/Failure, Colony [population level]

Causal links:
- Suppression, Immune system leads to Increased, Viral susceptibility (adjacent)
- Increased, Viral susceptibility leads to impaired, Development (adjacent)
- impaired, Development leads to Decrease, Number of worker bees (adjacent)
- Decrease, Number of worker bees leads to impaired, Hive thermoregulation (adjacent)
- impaired, Hive thermoregulation leads to Death/Failure, Colony (adjacent)

Taxa (evidence): Honey bee

Name: Suppression of immune system contributes to impaired development and leads to colony loss/failure
Adverse outcome pathway 84, AOP-Wiki. Short name: Immune system - Colony loss 1